# TauR - Burkholderia

Organism: Burkholderia
Source: RegPrecise 3
Regulator type: Transcription factor
Genomes: Burkholderia xenovorans LB400 (8 genes); Burkholderia phymatum STM815 (8 genes); Burkholderia sp. 383 (8 genes)
Most common sites: CTGGACTCAG-(13)-CTGGCTCTAC, GTGGACTCAA-(13)-CTGGCACTAA, CTGCACCAGG-(13)-CTGGACCTAC, CTGGCCCAGG-(13)-CTGGTGCTAC, CTGGCCCAAG-(13)-CTGGAACTAC, CTGGATCCAT-(13)-CTGGTACTAC

Regulated gene orthologs, most conserved first:
- xsc (Sulfoacetaldehyde acetyltransferase (EC 2.3.3.15)): 3 of 3 genomes (Bxe_B0691, Bphy_6205, Bcep18194_B1993)
- pta (Phosphate acetyltransferase (EC 2.3.1.8)): 3 of 3 genomes (Bxe_B0690, Bphy_6206, Bcep18194_B1994)
- tauX (Putative small subunit of taurine dehydrogenase): 3 of 3 genomes (Bxe_B0684, Bphy_6225, Bcep18194_B1992)
- tauY (Taurine dehydrogenase, large subunit): 3 of 3 genomes (Bxe_B0685, Bphy_6224, Bcep18194_B2003)
- tauE (Sulfite exporter): 2 of 3 genomes (Bxe_B0689, Bcep18194_B1995)
- tauA (Taurine-binding periplasmic protein TauA): 2 of 3 genomes (Bxe_B0694, Bphy_6202)
- tauB (Taurine transport ATP-binding protein TauB): 2 of 3 genomes (Bxe_B0693, Bphy_6201)
- tauC (Taurine transport system permease protein TauC): 2 of 3 genomes (Bxe_B0692, Bphy_6203)
- gabP (Gamma-aminobutyrate permease): 2 of 3 genomes (Bphy_6223, Bcep18194_B2002)
- rimI (GCN5-related N-acetyltransferase): 1 of 3 genomes (Bcep18194_B1989)
- phnY (phosphonoacetaldehyde dehydrogenase): 1 of 3 genomes (Bcep18194_B1988)

Biological process: Taurine utilization
Effector: Taurine
Regulator family: GntR/MocR
